# ydaO-yuaA regulon

Organism: Microcystis aeruginosa NIES-843
Source: RegPrecise 3
Regulator type: RNA regulatory element
Size: 1 genes in 1 operons
Method: comparative genomics reconstruction; positions are relative to the first gene's start codon

Regulated operons:
- COG1055. Element: CAGAGTAAGTCAGCC... at -397 (score 66.6). Genes: COG1055 (MAE_59110): Na+/H+ antiporter NhaD and related arsenite permeases, COG1055.

Biological process: Cell wall metabolism; Osmotic stress response
Regulator family: RF00379
Regulog: ydaO-yuaA - Cyanobacteria
